Pathway: protoporphyrin-IX biosynthesis
Organism: Xylella fastidiosa (strain M23)

Class: Porphyrin-containing compound metabolism

Sub-pathway: 5-aminolevulinate from L-glutamyl-tRNA(Glu)
Step 1 of 2: Glutamyl-tRNA reductase, gene hemA (XfasM23_2122), UniProt B2IA84, EC 1.2.1.70
  (S)-4-amino-5-oxopentanoate + tRNA(Glu) + NADP(+) = L-glutamyl-tRNA(Glu) + NADPH + H(+) [RHEA:12344]
  Evidence for the pathway: by sequence model
Step 2 of 2: Glutamate-1-semialdehyde 2,1-aminomutase, gene hemL (XfasM23_1419), UniProt B2I6C2, EC 5.4.3.8
  (S)-4-amino-5-oxopentanoate = 5-aminolevulinate [RHEA:14265]
  Cofactors: pyridoxal 5'-phosphate
  Location: Cytoplasm
  Evidence for the pathway: by sequence model

Sub-pathway: coproporphyrinogen-III from 5-aminolevulinate
Step 2 of 4: Porphobilinogen deaminase, gene hemC (XfasM23_1225), UniProt B2I5K8, EC 2.5.1.61
  4 porphobilinogen + H2O = hydroxymethylbilane + 4 NH4(+) [RHEA:13185]
  Cofactors: dipyrromethane
  Function: Tetrapolymerization of the monopyrrole PBG into the hydroxymethylbilane pre-uroporphyrinogen in several discrete steps.
  Evidence for the pathway: by sequence model
Step 4 of 4: Uroporphyrinogen decarboxylase, gene hemE (XfasM23_0609), UniProt B2I9F9, EC 4.1.1.37
  uroporphyrinogen III + 4 H(+) = coproporphyrinogen III + 4 CO2 [RHEA:19865]
  Location: Cytoplasm
  Function: Catalyzes the decarboxylation of four acetate groups of uroporphyrinogen-III to yield coproporphyrinogen-III.
  Evidence for the pathway: by sequence model
